AGL
Type: protein
Organism: Homo sapiens
Identifier: P35573
Protein name: Glycogen debranching enzyme

Curated causal relations that act on it:
NHLRC1 (E3 ubiquitin-protein ligase NHLRC1) destabilizes AGL by ubiquitination.
  Evidence (PMID 17908927; Chlorocebus aethiops, COS-7 cell): The E3 ubiquitin ligase Malin interacts with and promotes the ubiquitination of AGL.